Transcription factor: Adf1 (Adh transcription factor 1)
Species: Drosophila melanogaster
Database: DroID transcription factor to gene interactions

Targets from REDfly-18-JAN-11 (4):
Adh, Antp, Ddc, dpp
